A tailoring enzyme of natural product biosynthesis.

Organism: Streptomyces venezuelae
Cluster: methymycin, neomethymycin, novamethymycin (MIBiG BGC0000898)
Cofactors: Heme, Fe

Reaction 1: hydroxylation. Hydroxylation of narbomycin to form pikromycin
  CC[C@H]1OC(=O)[C@H](C)C(=O)[C@H](C)[C@@H](O[C@@H]2O[C@H](C)C[C@H](N(C)C)[C@H]2O)[C@@H](C)C[C@@H](C)C(=O)C=C[C@H]1C => CC[C@H]1OC(=O)[C@H](C)C(=O)[C@H](C)[C@@H](O[C@@H]2O[C@H](C)C[C@H](N(C)C)[C@H]2O)[C@@H](C)C[C@@H](C)C(=O)C=C[C@]1(C)O (Hydroxylation of narbomycin to form pikromycin) [intermediate]
  reaction SMARTS: [#6:37]-[#6:2]/[#6@@:3]1-[#6@:35](\[#6:36])-[#6:34]=[#6:33]-[#6:31](=[#8:32])-[#6@:29](/[#6:30])-[#6:28]-[#6@:26](/[#6:27])-[#6@:13](/[#8:14]/[#6@:15]2-[#6@:24](\[#8:25])-[#6@@:20](/[#7:21](-[#6:23])-[#6:22])-[#6:19]-[#6@@:17](/[#6:18])-[#8:16]-2)-[#6@@:11](\[#6:12])-[#6:9](=[#8:10])-[#6@@:7](/[#6:8])-[#6:5](=[#8:6])-[#8:4]-1>>[#6:37]-[#6:2]/[#6@@:3]1-[#6@:35](\[#8])(/[#6:36])-[#6:34]=[#6:33]-[#6:31](=[#8:32])-[#6@:29](/[#6:30])-[#6:28]-[#6@:26](/[#6:27])-[#6@:13](/[#8:14]/[#6@:15]2-[#6@:24](\[#8:25])-[#6@@:20](/[#7:21](-[#6:23])-[#6:22])-[#6:19]-[#6@@:17](/[#6:18])-[#8:16]-2)-[#6@@:11](\[#6:12])-[#6:9](=[#8:10])-[#6@@:7](/[#6:8])-[#6:5](=[#8:6])-[#8:4]-1
  evidence: In vitro assay, Knock-out studies; doi:10.1016/S1074-5521(98)90293-9
Reaction 2: hydroxylation. Hydroxylation of YC-17 (10-Deoxymethymycin) to form methymycin
  CC[C@H]1OC(=O)[C@H](C)[C@@H](O[C@@H]2O[C@H](C)C[C@H](N(C)C)[C@H]2O)[C@@H](C)C[C@@H](C)C(=O)C=C[C@H]1C => CC[C@H]1OC(=O)[C@H](C)[C@@H](O[C@@H]2O[C@H](C)C[C@H](N(C)C)[C@H]2O)[C@@H](C)C[C@@H](C)C(=O)C=C[C@]1(C)O (Hydroxylation of YC-17 (10-Deoxymethymycin) to form methymycin) [intermediate]
  reaction SMARTS: [#6:1]-[#6:2]\[#6@:3]1-[#8:16]-[#6:14](=[#8:15])-[#6@:13](/[#6:17])-[#6@@:12](\[#8:18]\[#6@@:19]2-[#8:24]-[#6@:23](\[#6:25])-[#6:22]-[#6@:21](\[#7:26](-[#6:28])-[#6:27])-[#6@:20]-2/[#8:29])-[#6@@:11](\[#6:30])-[#6:10]-[#6@@:9](\[#6:31])-[#6:7](=[#8:8])-[#6:6]=[#6:5]-[#6@:4]-1/[#6:32]>>[#6:1]-[#6:2]\[#6@:3]1-[#8:16]-[#6:14](=[#8:15])-[#6@:13](/[#6:17])-[#6@@:12](\[#8:18]\[#6@@:19]2-[#8:24]-[#6@:23](\[#6:25])-[#6:22]-[#6@:21](\[#7:26](-[#6:27])-[#6:28])-[#6@:20]-2/[#8:29])-[#6@@:11](\[#6:30])-[#6:10]-[#6@@:9](\[#6:31])-[#6:7](=[#8:8])-[#6:6]=[#6:5]-[#6@@:4]-1(-[#8])/[#6:32]
  evidence: In vitro assay, Knock-out studies; doi:10.1016/S1074-5521(98)90293-9

References: doi:10.1073/pnas.95.21.12111, doi:10.1016/S1074-5521(98)90293-9, doi:10.1074/jbc.M605478200

The enzyme is PikC, Cytochrome P450 (MITE MITE0000461; uniprot O87605, genpept AAC64105.1).